7-cyano-7-deazaguanine biosynthesis in Lysinibacillus sphaericus (strain C3-41)

Class: Purine metabolism

Member: 7-cyano-7-deazaguanine synthase, gene queC (Bsph_3089), UniProt B1HPF6, EC 6.3.4.20
  7-carboxy-7-carbaguanine + NH4(+) + 2 ATP => 7-cyano-7-carbaguanine + 2 AMP + 2 diphosphate + 2 H(+) [RHEA:27982]
  7-carboxy-7-carbaguanine + ATP + H(+) => 7-carboxyadenylyl-7-carbaguanine + diphosphate [RHEA:85175]
  7-carboxyadenylyl-7-carbaguanine + NH4(+) => 7-amido-7-carbaguanine + AMP + 2 H(+) [RHEA:85179]
  7-amido-7-carbaguanine + ATP => 7-iminomethyladenylyl-7-carbaguanine + diphosphate [RHEA:85183]
  7-iminomethyladenylyl-7-carbaguanine => 7-cyano-7-carbaguanine + AMP + H(+) [RHEA:85187]
  Cofactors: Zn(2+)
  Function: Catalyzes the ATP-dependent conversion of 7-carboxy-7-deazaguanine (CDG) to 7-cyano-7-deazaguanine (preQ(0)).
  Evidence for the pathway: by sequence model
